Pathway: archaeosine-tRNA biosynthesis
Organism: Thermoplasma volcanium (strain ATCC 51530 / DSM 4299 / JCM 9571 / NBRC 15438 / GSS1)

Class: tRNA modification

Member: tRNA-guanine(15) transglycosylase, gene tgtA (TV1524), UniProt Q977Z3, EC 2.4.2.48
  guanosine(15) in tRNA + 7-cyano-7-carbaguanine = 7-cyano-7-carbaguanosine(15) in tRNA + guanine [RHEA:43164]
  Cofactors: Zn(2+)
  Function: Exchanges the guanine residue with 7-cyano-7-deazaguanine (preQ0) at position 15 in the dihydrouridine loop (D-loop) of archaeal tRNAs.
  Evidence for the pathway: by sequence model
